EC 4.2.1.49: urocanate hydratase

Reaction catalysed:
- 4-imidazolone-5-propanoate = trans-urocanate + H2O
Other names: imidazolonepropionate hydrolase; urocanase
Class: Lyases (EC 4.-.-.-) > Carbon-oxygen lyases (EC 4.2.-.-) > Hydro-lyases (EC 4.2.1.-)
Rhea reactions: 4-imidazolone-5-propanoate = trans-urocanate + H2O (RHEA:13101)
Cofactors recorded on its proteins: NAD(+) (170)
Pathways recorded on its proteins:
- Amino-acid degradation; L-histidine degradation into L-glutamate; N-formimidoyl-L-glutamate from L-histidine (170)

Swiss-Prot proteins (170 in 170 organisms):
- Acidiphilium cryptum (strain JF-5): hutU (A5FZC1)
- Acinetobacter baumannii (strain AB0057): hutU (B7I271)
- Acinetobacter baumannii (strain AB307-0294): hutU (B7GUU5)
- Acinetobacter baumannii (strain ACICU): hutU (B2I2C4)
- Acinetobacter baumannii (strain AYE): hutU (B0V9X6)
- Acinetobacter baumannii (strain SDF): hutU (B0VPV2)
- Agrobacterium fabrum (strain C58 / ATCC 33970) (Agrobacterium tumefaciens (strain C58)): hutU (Q8U8Z9)
- Aliivibrio salmonicida (strain LFI1238) (Vibrio salmonicida (strain LFI1238)): hutU (B6ERX7)
- Azotobacter vinelandii (strain DJ / ATCC BAA-1303): hutU (C1DJM5)
- Bacillus anthracis: hutU (Q81Y46)
- Bacillus anthracis (strain A0248): hutU (C3P4M1)
- Bacillus anthracis (strain CDC 684 / NRRL 3495): hutU (C3L983)
- Bacillus cereus (strain 03BB102): hutU (C1EN92)
- Bacillus cereus (strain AH187): hutU (B7HKJ0)
- Bacillus cereus (strain AH820): hutU (B7JI79)
- Bacillus cereus (strain ATCC 10987 / NRS 248): hutU (Q733H9)
- Bacillus cereus (strain ATCC 14579 / DSM 31 / CCUG 7414 / JCM 2152 / NBRC 15305 / NCIMB 9373 / NCTC 2599 / NRRL B-3711): hutU (Q81AC7)
- Bacillus cereus (strain B4264): hutU (B7HCC9)
- Bacillus cereus (strain G9842): hutU (B7ISJ1)
- Bacillus cereus (strain Q1): hutU (B9IUG9)
- Bacillus cereus (strain ZK / E33L): hutU (Q637H9)
- Bacillus cytotoxicus (strain DSM 22905 / CIP 110041 / 391-98 / NVH 391-98): hutU (A7GQZ9)
- Bacillus mycoides (strain KBAB4) (Bacillus weihenstephanensis): hutU (A9VPT7)
- Bacillus subtilis (strain 168): hutU (P25503)
- Bacillus thuringiensis (strain Al Hakam): hutU (A0RH38)
- Bacillus thuringiensis subsp. konkukian (strain 97-27): hutU (Q6HFF0)
- Bacillus velezensis (strain DSM 23117 / BGSC 10A6 / LMG 26770 / FZB42) (Bacillus amyloliquefaciens subsp. plantarum): hutU (A7ZAE5)
- Bdellovibrio bacteriovorus (strain ATCC 15356 / DSM 50701 / NCIMB 9529 / HD100): hutU (Q6MJM2)
- Beutenbergia cavernae (strain ATCC BAA-8 / DSM 12333 / CCUG 43141 / JCM 11478 / NBRC 16432 / NCIMB 13614 / HKI 0122): hutU (C5C4W6)
- Bradyrhizobium diazoefficiens (strain JCM 10833 / BCRC 13528 / IAM 13628 / NBRC 14792 / USDA 110): hutU (Q89GV4)
- Bradyrhizobium sp. (strain BTAi1 / ATCC BAA-1182): hutU (A5EQB6)
- Bradyrhizobium sp. (strain ORS 278): hutU (A4YNK8)
- Brucella abortus (strain 2308): hutU (Q2YIL8)
- Brucella abortus (strain S19): hutU (B2SD94)
- Brucella abortus biovar 1 (strain 9-941): hutU (Q579F0)
- Brucella anthropi (strain ATCC 49188 / DSM 6882 / CCUG 24695 / JCM 21032 / LMG 3331 / NBRC 15819 / NCTC 12168 / Alc 37) (Ochrobactrum anthropi): hutU (A6WYU6)
- Brucella canis (strain ATCC 23365 / NCTC 10854 / RM-666): hutU (A9MCL2)
- Brucella melitensis biotype 1 (strain ATCC 23456 / CCUG 17765 / NCTC 10094 / 16M): hutU (Q8YD12)
- Brucella melitensis biotype 2 (strain ATCC 23457): hutU (C0RM77)
- Brucella ovis (strain ATCC 25840 / 63/290 / NCTC 10512): hutU (A5VVJ8)
- Brucella suis (strain ATCC 23445 / NCTC 10510): hutU (A9WVU5)
- Brucella suis biovar 1 (strain 1330): hutU (Q8FVB2)
- Caenorhabditis elegans: uroc-1 (Q9NAE2)
- Caldanaerobacter subterraneus subsp. tengcongensis (strain DSM 15242 / JCM 11007 / NBRC 100824 / MB4) (Thermoanaerobacter tengcongensis): hutU (Q8RCH9)
- Caulobacter sp. (strain K31): hutU (B0SYU4)
- Caulobacter vibrioides (strain ATCC 19089 / CIP 103742 / CB 15) (Caulobacter crescentus): hutU (Q9A9M1)
- Caulobacter vibrioides (strain NA1000 / CB15N) (Caulobacter crescentus): hutU (B8H2R9)
- Chelativorans sp. (strain BNC1): hutU (Q11E20)
- Chromobacterium violaceum (strain ATCC 12472 / DSM 30191 / JCM 1249 / CCUG 213 / NBRC 12614 / NCIMB 9131 / NCTC 9757 / MK): hutU (Q7P190)
- Citrobacter koseri (strain ATCC BAA-895 / CDC 4225-83 / SGSC4696): hutU (A8AJ16)
- Deinococcus radiodurans (strain ATCC 13939 / DSM 20539 / JCM 16871 / CCUG 27074 / LMG 4051 / NBRC 15346 / NCIMB 9279 / VKM B-1422 / R1): hutU (Q9RZ02)
- Dictyostelium discoideum (Social amoeba): uroc1 (Q86AX3)
- Enterobacter sp. (strain 638): hutU (A4W8B4)
- Fervidobacterium nodosum (strain ATCC 35602 / DSM 5306 / Rt17-B1): hutU (A7HN21)
- Geobacillus kaustophilus (strain HTA426): hutU (Q5L084)
- Geobacillus sp. (strain WCH70): hutU (C5DA19)
- Gillisella ampelina (strain ATCC BAA-846 / DSM 112012 / S4) (Agrobacterium vitis): hutU (B9K286)
- Hahella chejuensis (strain KCTC 2396): hutU (Q2SEP6)
- Halalkalibacterium halodurans (strain ATCC BAA-125 / DSM 18197 / FERM 7344 / JCM 9153 / C-125) (Bacillus halodurans): hutU (Q9KBE5)
- Halobacterium salinarum (strain ATCC 29341 / DSM 671 / R1): hutU (B0R541)
- Halobacterium salinarum (strain ATCC 700922 / JCM 11081 / NRC-1) (Halobacterium halobium): hutU (Q9HQD8)
- Herpetosiphon aurantiacus (strain ATCC 23779 / DSM 785 / 114-95): hutU (A9AW39)
- Homo sapiens (Human): UROC1 (Q96N76)
- Hyphomonas neptunium (strain ATCC 15444): hutU (Q0BZK0)
- Idiomarina loihiensis (strain ATCC BAA-735 / DSM 15497 / L2-TR): hutU (Q5QV29)
- Klebsiella aerogenes (Enterobacter aerogenes): hutU (P12381)
- Klebsiella pneumoniae subsp. pneumoniae (strain ATCC 700721 / MGH 78578): hutU (A6T6L0)
- Klebsiella variicola (strain 342) (Klebsiella pneumoniae): hutU (B5XZ80)
- Maricaulis maris (strain MCS10) (Caulobacter maris): hutU (Q0AP94)
- Mesorhizobium japonicum (strain LMG 29417 / CECT 9101 / MAFF 303099) (Mesorhizobium loti (strain MAFF 303099)): hutU (Q983H8)
- Methylobacterium nodulans (strain LMG 21967 / CNCM I-2342 / ORS 2060): hutU (B8II06)
- Mus musculus (Mouse): Uroc1 (Q8VC12)
- Mycolicibacterium smegmatis (strain ATCC 700084 / mc(2)155) (Mycobacterium smegmatis): hutU (A0QRN3)
- Natranaerobius thermophilus (strain ATCC BAA-1301 / DSM 18059 / JW/NM-WN-LF): hutU (B2A3D8)
- Nocardioides sp. (strain ATCC BAA-499 / JS614): hutU (A1SQ09)
- Phenylobacterium zucineum (strain HLK1): hutU (B4REE0)
- Photobacterium profundum (strain SS9): hutU (Q6LQ57)
- Photorhabdus laumondii subsp. laumondii (strain DSM 15139 / CIP 105565 / TT01) (Photorhabdus luminescens subsp. laumondii): hutU (Q7N295)
- Pseudoalteromonas translucida (strain TAC 125): hutU (Q3IJC7)
- Pseudomonas aeruginosa (strain ATCC 15692 / DSM 22644 / CIP 104116 / JCM 14847 / LMG 12228 / 1C / PRS 101 / PAO1): hutU (Q9HU83)
- Pseudomonas aeruginosa (strain LESB58): hutU (B7V3J3)
- Pseudomonas aeruginosa (strain UCBPP-PA14): hutU (Q02ER6)
- Pseudomonas entomophila (strain DSM 28517 / CCUG 61470 / CECT 7985 / L48): hutU (Q1I3Q8)
- Pseudomonas fluorescens (strain SBW25): hutU (C3K803)
- Pseudomonas paraeruginosa (strain DSM 24068 / PA7) (Pseudomonas aeruginosa (strain PA7)): hutU (A6VDL7)
- Pseudomonas putida (Arthrobacter siderocapsulatus): hutU (P25080)
- Pseudomonas putida (strain ATCC 47054 / DSM 6125 / CFBP 8728 / NCIMB 11950 / KT2440): hutU (Q88CZ6)
- Pseudomonas putida (strain ATCC 700007 / DSM 6899 / JCM 31910 / BCRC 17059 / LMG 24140 / F1): hutU (A5WA67)
- Pseudomonas putida (strain GB-1): hutU (B0KM58)
- Pseudomonas putida (strain W619): hutU (B1J2Q5)
- Pseudomonas savastanoi pv. phaseolicola (strain 1448A / Race 6) (Pseudomonas syringae pv. phaseolicola (strain 1448A / Race 6)): hutU (Q48CE0)
- Pseudomonas syringae: hutU (Q9AGU4)
- Pseudomonas syringae pv. syringae (strain B728a): hutU (Q4ZLW7)
- Pseudomonas syringae pv. tomato (strain ATCC BAA-871 / DC3000): hutU (Q87UM6)
- Ralstonia nicotianae (strain ATCC BAA-1114 / GMI1000) (Ralstonia solanacearum): hutU (Q8XW28)
- Rhizobium meliloti (strain 1021) (Ensifer meliloti) (Sinorhizobium meliloti): hutU (Q92V80)
- Rhizobium rhizogenes (strain K84 / ATCC BAA-868) (Agrobacterium radiobacter): hutU (B9JDB9)
- Rhizorhabdus wittichii (strain DSM 6014 / CCUG 31198 / JCM 15750 / NBRC 105917 / EY 4224 / RW1) (Sphingomonas wittichii): hutU (A5VFA2)
- Rhodospirillum rubrum (strain ATCC 11170 / ATH 1.1.1 / DSM 467 / LMG 4362 / NCIMB 8255 / S1): hutU (Q2RUU0)
- Rubrobacter xylanophilus (strain DSM 9941 / JCM 11954 / NBRC 16129 / PRD-1): hutU (Q1AYH3)
- Saccharopolyspora erythraea (strain ATCC 11635 / DSM 40517 / JCM 4748 / NBRC 13426 / NCIMB 8594 / NRRL 2338): hutU (A4FNF1)
- Salmonella agona (strain SL483): hutU (B5F068)
- Salmonella arizonae (strain ATCC BAA-731 / CDC346-86 / RSK2980): hutU (A9MJF0)
- Salmonella choleraesuis (strain SC-B67): hutU (Q57RG7)
- Salmonella dublin (strain CT_02021853): hutU (B5FP57)
- Salmonella enteritidis PT4 (strain P125109): hutU (B5QX61)
- Salmonella gallinarum (strain 287/91 / NCTC 13346): hutU (B5R757)
- Salmonella heidelberg (strain SL476): hutU (B4TC44)
- Salmonella newport (strain SL254): hutU (B4SZJ3)
- Salmonella paratyphi B (strain ATCC BAA-1250 / SPB7): hutU (A9MTJ2)
- Salmonella paratyphi C (strain RKS4594): hutU (C0PWX8)
- Salmonella schwarzengrund (strain CVM19633): hutU (B4TQT5)
- Salmonella typhi: hutU (Q8Z897)
- Shewanella baltica (strain OS155 / ATCC BAA-1091): hutU (A3DAF4)
- Shewanella baltica (strain OS185): hutU (A6WHI0)
- Shewanella baltica (strain OS195): hutU (A9KV80)
- Shewanella baltica (strain OS223): hutU (B8E3L7)
- Shewanella frigidimarina (strain NCIMB 400): hutU (Q07W36)
- Shewanella halifaxensis (strain HAW-EB4): hutU (B0TM56)
- Shewanella oneidensis (strain ATCC 700550 / JCM 31522 / CIP 106686 / LMG 19005 / NCIMB 14063 / MR-1): hutU (Q8EKJ5)
- Shewanella pealeana (strain ATCC 700345 / ANG-SQ1): hutU (A8HA92)
- Shewanella piezotolerans (strain WP3 / JCM 13877): hutU (B8CGY4)
- Shewanella putrefaciens (strain CN-32 / ATCC BAA-453): hutU (A4Y1I2)
- Shewanella sediminis (strain HAW-EB3): hutU (A8G1S6)
- Shewanella sp. (strain ANA-3): hutU (A0KRC6)
- Shewanella sp. (strain MR-4): hutU (Q0HP37)
- Shewanella sp. (strain MR-7): hutU (Q0I0K5)
- Shewanella sp. (strain W3-18-1): hutU (A1RQ57)
- Shewanella woodyi (strain ATCC 51908 / MS32): hutU (B1KP56)
- Shouchella clausii (strain KSM-K16) (Alkalihalobacillus clausii): hutU (Q5WCP7)
- Sphingopyxis alaskensis (strain DSM 13593 / LMG 18877 / RB2256) (Sphingomonas alaskensis): hutU (Q1GSG8)
- Staphylococcus aureus (strain COL): hutU (Q5HDM6)
- Staphylococcus aureus (strain MRSA252): hutU (Q6GEA4)
- Staphylococcus aureus (strain MSSA476): hutU (Q6G6Y9)
- Staphylococcus aureus (strain MW2): hutU (P67418)
- Staphylococcus aureus (strain Mu50 / ATCC 700699): hutU (Q931G1)
- Staphylococcus aureus (strain N315): hutU (P67417)
- Staphylococcus saprophyticus subsp. saprophyticus (strain ATCC 15305 / DSM 20229 / NCIMB 8711 / NCTC 7292 / S-41): hutU (Q49ZQ7)
- Stenotrophomonas maltophilia (strain K279a): hutU (B2FKG1)
- Stenotrophomonas maltophilia (strain R551-3): hutU (B4SP57)
- Streptomyces avermitilis (strain ATCC 31267 / DSM 46492 / JCM 5070 / NBRC 14893 / NCIMB 12804 / NRRL 8165 / MA-4680): hutU (Q82HL2)
- Streptomyces coelicolor (strain ATCC BAA-471 / A3(2) / M145): hutU (Q9KZ75)
- Streptomyces griseus subsp. griseus (strain JCM 4626 / CBS 651.72 / NBRC 13350 / KCC S-0626 / ISP 5235): hutU (B1VUR5)
- Symbiobacterium thermophilum (strain DSM 24528 / JCM 14929 / IAM 14863 / T): hutU (Q67JH5)
- Thermoanaerobacter pseudethanolicus (strain ATCC 33223 / 39E) (Clostridium thermohydrosulfuricum): hutU (B0KCB9)
- Thermoplasma acidophilum (strain ATCC 25905 / DSM 1728 / JCM 9062 / NBRC 15155 / AMRC-C165): hutU (Q9HLI9)
- Thermoplasma volcanium (strain ATCC 51530 / DSM 4299 / JCM 9571 / NBRC 15438 / GSS1): hutU (Q978N4)
- Thermosipho africanus (strain TCF52B): hutU (B7IF30)
- Thermosipho melanesiensis (strain DSM 12029 / CIP 104789 / BI429): hutU (A6LP75)
- Trifolium repens (Creeping white clover): P53385
- Vibrio atlanticus (strain LGP32) (Vibrio splendidus (strain Mel32)): hutU (B7VMU2)
- Vibrio campbellii (strain ATCC BAA-1116): hutU (A7MVK1)
- Vibrio cholerae serotype O1 (strain ATCC 39315 / El Tor Inaba N16961): hutU (Q9KSQ3)
- Vibrio cholerae serotype O1 (strain ATCC 39541 / Classical Ogawa 395 / O395): hutU (A5F1X6)
- Vibrio cholerae serotype O1 (strain M66-2): hutU (C3LLP9)
- Vibrio parahaemolyticus serotype O3:K6 (strain RIMD 2210633): hutU (Q87Q76)
- Vibrio vulnificus (strain CMCP6): hutU (Q8DA20)
- Vibrio vulnificus (strain YJ016): hutU (Q7MK59)
- Xanthomonas campestris pv. campestris (strain ATCC 33913 / DSM 3586 / NCPPB 528 / LMG 568 / P 25): hutU (P58988)
- Xanthomonas citri pv. citri (strain 306): hutU (P58987)
- Xanthomonas euvesicatoria pv. vesicatoria (strain 85-10) (Xanthomonas campestris pv. vesicatoria): hutU (Q3BV06)
- Yersinia enterocolitica serotype O:8 / biotype 1B (strain NCTC 13174 / 8081): hutU (A1JSW8)
- Yersinia pestis: hutU (Q8ZA09)
- Yersinia pestis (strain Pestoides F): hutU (A4TS44)
- Yersinia pestis bv. Antiqua (strain Antiqua): hutU (Q1C0F6)
- Yersinia pestis bv. Antiqua (strain Nepal516): hutU (Q1CDD8)
- Yersinia pseudotuberculosis serotype I (strain IP32953): hutU (Q664B7)
- Yersinia pseudotuberculosis serotype IB (strain PB1/+): hutU (B2K6P6)
- Yersinia pseudotuberculosis serotype O:1b (strain IP 31758): hutU (A7FP52)
- Yersinia pseudotuberculosis serotype O:3 (strain YPIII): hutU (B1JH60)
